Reaction: (R)-mandelonitrile (MNXM1106179) = cyanide (MNXM1107738) + H(+) (MNXM1) + benzaldehyde (MNXM371)
Mass and charge balanced.
Compounds:
- (R)-mandelonitrile (MNXM1106179; chebi:18450), C8H7NO, charge 0, SMILES N#C[C@H](O)C1=CC=CC=C1
- cyanide (MNXM1107738; chebi:17514), CN, charge -1, SMILES [C-]#N
- H(+) (MNXM1; mnx:PROTON), H, charge 1, SMILES [H+]
- benzaldehyde (MNXM371; chebi:17169), C7H6O, charge 0, SMILES O=CC1=CC=CC=C1

The same reaction in each source database:
- SABIO-RK: Benzaldehyde + Cyanide = (R)-Mandelonitrile

Names: (R)-mandelonitrile lyase
EC numbers: 4.1.2.10 ((R)-mandelonitrile lyase)
Source identifiers: SABIO-RK 15344
MetaNetX MNXR194804
